Automatic matches of the figure's words to Homo sapiens gene names (unchecked): SMAD2, TSC1, TSC2

Caption: Signaling pathways that positively regulate ecdysteroidogenesis in the PG in Drosophila melanogaster. Only the key components of each signaling pathway are depicted. Abbreviations: PG, prothoracic gland; PTTH, prothoracicotropic hormone; MAPK, mitogen-activated protein kinase; NO, nitric oxide; InR, insulin receptor; TOR, target of rapamycin.
Paper: Ecdysone Control of Developmental Transitions: Lessons from Drosophila Research. Naoki Yamanaka, et al. Annu Rev Entomol. ;58:497-516. PMC4060523, Figure 2
Pathway figure: Signaling pathways that positively regulate ecdysteroidogenesis in the PG in Drosophila melanogaster
